VEGF signaling pathway
Genetic and molecular mechanisms of hydrocephalus. Xuehai Deng, et al. Front Mol Neurosci. 2024;17(NA). PMC11746911, F2

VEGF signaling pathway. Upon binding to its receptor VEGFR-2 on the surface of vascular endothelial cells, VEGF first activates Src kinase, which subsequently phosphorylates and activates Vav2. This activation facilitates the conversion of Rac from its GDP-bound inactive state to its GTP-bound active state. Activated Rac further activates PAK (p21-activated kinase). PAK, or alternatively the activated Src kinase, phosphorylates VE-cadherin (Vascular Endothelial Cadherin), allowing β-catenin to bind to its tail. This phosphorylation mediates VE-cadherin internalization, resulting in a “fenestration effect,” which contributes to the development of hydrocephalus. In addition, activated Src kinase can also mediate the PI3K/AKT/mTOR signaling pathway, initiating a series of downstream cascade reactions

Text mining of the figure suggests these Homo sapiens genes: VAV2, MTOR, CDH5, CTNNB1, CSF1
